# NtcB regulon

Organism: Thermosynechococcus elongatus BP-1
Source: RegPrecise 3
Regulator type: Transcription factor
Regulation mode: activator (repressor)
Size: 10 genes in 3 operons
Method: comparative genomics reconstruction; positions are relative to the first gene's start codon

Regulated operons:
- nirA-nrtA-nrtB-nrtC-tlr1353-nrtD-narB. Site: ATACAAAAACTGTAT at -111 (score 4.4). Genes: nirA (tlr1349): ferredoxin--nitrite reductase; nrtA (tlr1350): nitrate/nitrite ABC transport system, substrate-binding protein; nrtB (tlr1351): nitrate/nitrite ABC transport system, permease protein; nrtC (tlr1352): nitrate/nitrite ABC transport system, ATP-binding protein; tlr1353: ORF_ID:tlr1353~putative transposase; nrtD (tlr1354): nitrate/nitrite ABC transport system, ATP-binding protein; narB (tlr1355): nitrate reductase.
- ntcB. Site: ATGGGAAAGTTGCAT at -99 (score 4.2). Genes: ntcB: nitrogen assimilation transcriptional activator NtcB.
- psbL-psbJ. Site: ATGCAGTTTATCCAA at -33 (score 4.2). Genes: psbL: photosystem II protein L; psbJ: photosystem II protein J.

Biological process: Nitrogen assimilation
Effector: Nitrite
Regulator family: LysR
Regulator locus tag: tll1359 (deprecated)
Regulog: NtcB - Cyanobacteria
